Integrated view of translesion synthesis (TLS) pathways
Chronological Switch from Translesion Synthesis to Homology-Dependent Gap Repair In Vivo. Shingo Fujii, et al. Toxicol Res. 2018 Oct;34(4):297-302. PMC6195876, F1

Integrated view of translesion synthesis (TLS) pathways. Step 1: the replicative DNA polymerase dissociates from the primer template after encountering noncoding template base. Step 2: vacant primer template becomes the substrate for binding by specialized DNA polymerases; there appears to be no active selection process for the binding of a specific polymerase; i.e., binding is stochastic and follows classical mass-action laws. Step 3: a successful specialized polymerase is one that can synthesize a patch long enough to resist proofreading (TLS patch in dotted red) in a single binding event. Interaction of TLS polymerase with the β-clamp left behind on the template following dissociation of replicative DNA polymerase is essential to confer limited processivity to TLS polymerase that are otherwise highly distributive. For all three SOS polymerases (Pol II, Pol IV, and Pol V), mutations that inactivate the β-clamp binding motif abrogate their TLS activity in vivo (). Step 4: following dissociation of the TLS polymerase, the “TLS patch” is extended after reloading of the replicative polymerase, leading to complete TLS (Step 5). If the TLS patch is too short, the proofreading activity of the replicative DNA polymerase may abort the TLS pathway back to step 1. The balance between exonucleolytic degradation and polymerization by the replicative DNA polymerase is modulated by the dNTP pool size (). Increased dNTP pools arising because of genotoxic stress favor elongation over proofreading. Recently, deep sequencing of numerous Pol V-mediated TLS events have revealed the fine structure of the post replicative gap-filling process in vivo (). Pol V synthesis was tracked by an increase in mutation events and, unexpectedly, revealed that after completing the canonical TLS reaction, Pol V reaccessed the undamaged DNA template downstream from the lesion to synthesize other patch(es) of low fidelity DNA synthesis [referred to as error-prone post-TLS patch(es)] over a distance of up to 400 nt downstream of the lesion.
